The lipid synthesis and metabolism pathway in T
The Combination of RNA and Protein Profiling Reveals the Response to Nitrogen Depletion in Thalassiosira pseudonana. Jianbo Jian, et al. Sci Rep. 2017;7:8989. PMC5566445, F6

The lipid synthesis and metabolism pathway in T. pseudonana during N depletion compared to N replete conditions (ND vs. NR). The serial number represent the related enzyme and the negative number indicate the down-expressed fold change of the genes (The opposite is up-expressed). The Inside the parentheses is the protein fold change. There are serval genes in one enzyme.
